# CELE_C17C3.3, Protein C17C3.3 (Caenorhabditis elegans)

Lipid-related gene in the LIPID MAPS Proteome Database (LMP007817). Gene ID 182714. UniProt Q18061.

Synonyms: CELE_C17C3.3
Reactome pathways: alpha-linolenic acid (ALA) metabolism; alpha-linolenic (omega3) and linoleic (omega6) acid metabolism; Beta-oxidation of pristanoyl-CoA; Beta-oxidation of very long chain fatty acids; Bile acid and bile salt metabolism; Metabolism; Metabolism of lipids and lipoproteins; Peroxisomal lipid metabolism; Synthesis of bile acids and bile salts; Synthesis of bile acids and bile salts via 7alpha-hydroxycholesterol
GO function: acyl-CoA hydrolase activity (IEA)
GO process: acyl-CoA metabolic process (IEA)
Domains: Acyl-CoA thioesterase; HotDog domain